Ligand: Htt
Organism: Mus musculus
Protein name: Huntingtin

Receptors in cell-cell communication lists:
- Crebbp (Histone lysine acetyltransferase CREBBP): listed by Ding 2016
- Setd2 (Histone-lysine N-methyltransferase SETD2): listed by Ding 2016